# S15 regulon

Organism: Vibrio shilonii AK1
Source: RegPrecise 3
Regulator type: RNA regulatory element
Size: 1 genes in 1 operons
Method: comparative genomics reconstruction; positions are relative to the first gene's start codon

Regulated operons:
- rpsO. Element: GCGTAGCGGCTGAAT... at -65 (score 91.6). Genes: rpsO (VSAK1_10978): SSU ribosomal protein S15p (S13e).

Biological process: Ribosome biogenesis
Regulator family: RF00114
Regulog: S15 - Vibrionales
